Pathway: chorismate biosynthesis
Organism: Chlamydia abortus (strain DSM 27085 / S26/3) (Chlamydophila abortus)

Class: Metabolic intermediate biosynthesis

Sub-pathway: chorismate from D-erythrose 4-phosphate and phosphoenolpyruvate
Step 2 of 7: 3-dehydroquinate synthase, gene aroB (CAB693), UniProt Q5L5F1, EC 4.2.3.4
  7-phospho-2-dehydro-3-deoxy-D-arabino-heptonate = 3-dehydroquinate + phosphate [RHEA:21968]
  Cofactors: NAD(+), Co(2+), Zn(2+)
  Location: Cytoplasm
  Function: Catalyzes the conversion of 3-deoxy-D-arabino-heptulosonate 7-phosphate (DAHP) to dehydroquinate (DHQ).
  Evidence for the pathway: by similarity
Step 6 of 7: 3-phosphoshikimate 1-carboxyvinyltransferase, gene aroA (CAB690), UniProt Q5L5F4, EC 2.5.1.19
  3-phosphoshikimate + phosphoenolpyruvate => 5-O-(1-carboxyvinyl)-3-phosphoshikimate + phosphate [RHEA:21256]
  Location: Cytoplasm
  Evidence for the pathway: by sequence model
Step 7 of 7: Chorismate synthase, gene aroC (CAB692), UniProt Q5L5F2, EC 4.2.3.5
  5-O-(1-carboxyvinyl)-3-phosphoshikimate = chorismate + phosphate [RHEA:21020]
  Cofactors: FMNH2
  Function: Catalyzes the anti-1,4-elimination of the C-3 phosphate and the C-6 proR hydrogen from 5-enolpyruvylshikimate-3-phosphate (EPSP) to yield chorismate, which is the branch point compound that serves as the starting substrate for the three terminal pathways of aromatic amino acid biosynthesis. This reaction introduces a second double bond into the aromatic ring system.
  Evidence for the pathway: by sequence model
